Pathway figure: Schematic diagram of pathways for (A) Lysine degradation II, (B) Putrescine biosynthesis I, and (C) Stachyose biosynthesis
Paper: Expression analysis in response to drought stress in soybean: Shedding light on the regulation of metabolic pathway genes. Fábia Guimarães-Dias, et al. Genet Mol Biol. 2012 Jun;35(1 Suppl):222-232. PMC3392875, F2

Caption: Schematic diagram of pathways for (A) Lysine degradation II, (B) Putrescine biosynthesis I, and (C) Stachyose biosynthesis. Enzyme names are in green letters and italics.
